Transport (pathway) (part 1 of 10)

ModelSEED model template for microbial. Each reaction is followed by the functional roles that bring it into a model.

Glycine [outside] <=> Glycine [inside] (rxn05218; gapfilling)
H2O [inside] => H2O [outside] (rxn05319; spontaneous)
CO2 [outside] <=> CO2 [inside] (rxn05467; spontaneous)
O2 [outside] <=> O2 [inside] (rxn05468; spontaneous)
AMP [outside] + H+ [outside] <=> AMP [inside] + H+ [inside] (rxn05497; gapfilling)
CMP [outside] + H+ [outside] <=> CMP [inside] + H+ [inside] (rxn05525; gapfilling)
H2O [inside] + ATP [inside] + PPi [outside] <=> ADP [inside] + Phosphate [inside] + PPi [inside] + H+ [inside] (rxn05635; gapfilling)
ADP [inside] + Phosphate [inside] + 4 H+ [outside] <=> H2O [inside] + ATP [inside] + 3 H+ [inside] (rxn08173; conditional)
  requires: (ATP synthase B chain (EC 3.6.3.14) AND ATP synthase delta chain (EC 3.6.3.14) AND ATP synthase beta chain (EC 3.6.3.14) AND ATP synthase protein I AND ATP synthase gamma chain (EC 3.6.3.14) AND ATP synthase epsilon chain (EC 3.6.3.14) AND ATP synthase alpha chain (EC 3.6.3.14) AND ATP synthase A chain (EC 3.6.3.14) AND ATP synthase C chain (EC 3.6.3.14)) OR (ATP synthase delta' chain (EC 3.6.3.14) AND ATP synthase epsilon chain (EC 3.6.3.14) AND ATP synthase gamma chain (EC 3.6.3.14) AND ATP synthase alpha chain (EC 3.6.3.14) AND ATP synthase delta chain (EC 3.6.3.14) AND ATP synthase beta chain (EC 3.6.3.14))
Formate [inside] <=> Formate [outside] (rxn08525; gapfilling)
GSH [inside] <=> GSH [outside] (rxn08677; gapfilling)
H+ [inside] <=> H+ [outside] (rxn08730; gapfilling)
Phosphate [inside] <=> Phosphate [outside] (rxn09121; gapfilling)
Succinate [outside] + 2 H+ [outside] <=> Succinate [inside] + 2 H+ [inside] (rxn09269; conditional)
  requires: Aerobic C4-dicarboxylate transporter for fumarate, L-malate, D-malate, succunate, aspartate
Succinate [inside] <=> Succinate [outside] (rxn09271; gapfilling)
NADH [inside] + NADP [inside] + 2 H+ [outside] <=> NAD [inside] + NADPH [inside] + 2 H+ [inside] (rxn09295; conditional)
  requires: (NAD(P) transhydrogenase alpha subunit (EC 1.6.1.2) AND NAD(P) transhydrogenase subunit beta (EC 1.6.1.2)) OR Soluble pyridine nucleotide transhydrogenase (EC 1.6.1.1)
ADP [inside] + Phosphate [inside] + 3 H+ [outside] <=> H2O [inside] + ATP [inside] + 2 H+ [inside] (rxn09528; gapfilling)
H2O [inside] + ATP [inside] <=> ADP [inside] + Phosphate [inside] + H+ [outside] (rxn09694; gapfilling)
S-Adenosyl-L-methionine [outside] + H+ [outside] <=> S-Adenosyl-L-methionine [inside] + H+ [inside] (rxn09696; gapfilling)
H2O [inside] + ATP [inside] + Succinate [outside] <=> ADP [inside] + Phosphate [inside] + Succinate [inside] + H+ [inside] (rxn10138; gapfilling)
H2O [inside] + ATP [inside] + H+ [inside] <=> ADP [inside] + Phosphate [inside] + 2 H+ [outside] (rxn10443; gapfilling)
3 H+ [inside] + 2 ferredoxin (reduced) 2[4Fe-4S] [inside] <=> H+ [outside] + H2 [inside] + 2 ferredoxin (oxidized) 2[4Fe-4S] [inside] (rxn10507; gapfilling)
1.8 H+ [inside] + coenzyme ferredoxin 420-2 (reduced) [inside] + methanophenazine (oxidized) [inside] <=> 1.8 H+ [outside] + coenzyme ferredoxin 420-2 (oxidized) [inside] + methanophenazine (reduced) [inside] (rxn10513; gapfilling)
CoA [outside] <=> CoA [inside] (rxn10832; gapfilling)
Formate [inside] + H+ [outside] <=> Formate [outside] + H+ [inside] (rxn10860; gapfilling)
H2O [inside] + ATP [inside] + Glycine [outside] <=> ADP [inside] + Phosphate [inside] + Glycine [inside] + H+ [inside] (rxn10862; gapfilling)
H+ [outside] + Galactose [outside] <=> H+ [inside] + Galactose [inside] (rxn11099; gapfilling)
NH3 [outside] + H+ [outside] <=> NH3 [inside] + H+ [inside] (rxn11158; gapfilling)
H+ [outside] + Asparagine [outside] <=> H+ [inside] + L-Asparagine [inside] (rxn11321; gapfilling)
PPi [outside] + 2 H+ [outside] <=> PPi [inside] + 2 H+ [inside] (rxn11395; gapfilling)
GSH [outside] + H+ [outside] <=> GSH [inside] + H+ [inside] (rxn12539; gapfilling)
NADP [inside] <=> NADP [outside] (rxn13360; gapfilling)
4 H+ [inside] <=> 4 H+ [outside] (rxn26298; gapfilling)
2 H+ [outside] <=> 2 H+ [inside] (rxn27372; gapfilling)
NADH [inside] + NADP [inside] + H+ [outside] <=> NAD [inside] + NADPH [inside] + H+ [inside] (rxn27378; gapfilling)
ATP [outside] + ADP [inside] <=> ATP [inside] + ADP [outside] (rxn29240; gapfilling)
NH3 [outside] + H+ [outside] <=> NH3 [inside] + H+ [inside] (rxn29254; gapfilling)
NH3 [outside] + H+ [inside] <=> NH3 [inside] + H+ [outside] (rxn29256; gapfilling)
ATP [outside] <=> ATP [inside] (rxn29318; gapfilling)
ADP [outside] <=> ADP [inside] (rxn29320; gapfilling)
UDP [outside] <=> UDP [inside] (rxn29340; gapfilling)
H2O [inside] + ATP [inside] + H+ [outside] => ADP [inside] + Phosphate [inside] + 2 H+ [inside] (rxn29496; gapfilling)
PPi [outside] <=> PPi [inside] (rxn29733; gapfilling)
ATP [outside] + H+ [outside] <=> ATP [inside] + H+ [inside] (rxn29784; gapfilling)
NADH [outside] <=> NADH [inside] (rxn29785; gapfilling)
ATP [outside] + H+ [inside] <=> ATP [inside] + H+ [outside] (rxn29791; gapfilling)
ADP [outside] + H+ [outside] <=> ADP [inside] + H+ [inside] (rxn29852; gapfilling)
GDP [outside] + H+ [outside] <=> GDP [inside] + H+ [inside] (rxn29867; gapfilling)
UDP [outside] + H+ [outside] <=> UDP [inside] + H+ [inside] (rxn29872; gapfilling)
2 H+ [inside] + Manganese(IV) oxide [inside] + MKH2-7 [outside] <=> 2 H2O [inside] + Mn2+ [inside] + Menaquinone 7 [outside] (rxn30551; gapfilling)
H2O [inside] + ATP [inside] + 4 H+ [outside] => ADP [inside] + Phosphate [inside] + 5 H+ [inside] (rxn30646; gapfilling)
2 NADPH [inside] + O2 [inside] + 14 H+ [outside] => 2 H2O [inside] + 2 NADP [inside] + 12 H+ [inside] (rxn31584; gapfilling)
3 H2O [inside] + 3 ATP [inside] + 11 H+ [inside] => 3 ADP [inside] + 3 Phosphate [inside] + 14 H+ [outside] (rxn31585; gapfilling)
C11348 [outside] => (S)-1-Phenylethanol [inside] (rxn32267; gapfilling)
Malonyl-CoA [inside] <=> Malonyl-CoA [outside] (rxn32282; gapfilling)
NADPH [inside] <=> NADPH [outside] (rxn33186; gapfilling)
C07118 [outside] => Benzoyl acetyl-CoA [inside] (rxn33424; gapfilling)
S-Adenosyl-L-methionine [inside] + S-Adenosyl-homocysteine [outside] <=> S-Adenosyl-L-methionine [outside] + S-Adenosyl-homocysteine [inside] (rxn33692; gapfilling)
C07114 [outside] => Benzoyl acetate [inside] (rxn33792; gapfilling)
NADP [outside] + 2-C-Metnyl-D-erythritol-4-phosphate [outside] => NADPH [inside] + 1-deoxy-D-xylulose5-phosphate [outside] (rxn34017; gapfilling)
H+ [inside] + Extracellular Glucose [outside] => D-Glucose [inside] + H+ [outside] (rxn34070; gapfilling)
Extracellular Carbon Dioxide [outside] => CO2 [inside] (rxn34071; gapfilling)
Extracellular Bicarbonate [outside] => H2CO3 [inside] (rxn34072; gapfilling)
Extracellular Oxygen [outside] <=> O2 [inside] (rxn34073; gapfilling)
Extracellualr Acetate [outside] => Acetate [inside] (rxn34074; gapfilling)
Extracellular Sulfate [outside] => Sulfate [inside] (rxn34075; gapfilling)
Extracellular Nitrate [outside] => Nitrate [inside] (rxn34078; gapfilling)
Phosphate [inside] + Mitochindrial Hydroxide [outside] => H2O [inside] + Phosphate [outside] (rxn34099; gapfilling)
ADP [inside] + Glycine [outside] => ATP [inside] + Glycine [inside] (rxn34108; gapfilling)
ADP [inside] + Glycine [inside] => ATP [inside] + Glycine [outside] (rxn34109; gapfilling)
ATP [outside] + ADP [inside] + 3 H+ [inside] <=> ATP [inside] + ADP [outside] + 3 H+ [outside] (rxn34197; gapfilling)
CoA [inside] + H+ [inside] <=> CoA [outside] + H+ [outside] (rxn34203; gapfilling)
NADH [inside] + H+ [inside] <=> NADH [outside] + H+ [outside] (rxn34247; gapfilling)
photon (380 to 750 nm, visible spectrum) [outside] <=> 0.870291 photon (608 to 666 nm, orange/red) [inside] + 0.274325 photon (659 to 684 nm, red) [inside] + 0.195494 photon (662 to 691 nm, red) [inside] (rxn34339; gapfilling)
photon (380 to 750 nm, visible spectrum) [outside] <=> 0.265728 photon (608 to 666 nm, orange/red) [inside] + 0.660147 photon (659 to 684 nm, red) [inside] + 0.725321 photon (662 to 691 nm, red) [inside] (rxn34340; gapfilling)
photon (380 to 750 nm, visible spectrum) [outside] <=> 0.220794 photon (608 to 666 nm, orange/red) [inside] + 0.638343 photon (659 to 684 nm, red) [inside] + 0.733622 photon (662 to 691 nm, red) [inside] (rxn34341; gapfilling)
H2O [inside] + ATP [inside] + Urea [outside] <=> ADP [inside] + Phosphate [inside] + H+ [inside] + Urea [inside] (rxn05157; gapfilling)
H2O [inside] + ATP [inside] + Co2+ [outside] <=> ADP [inside] + Phosphate [inside] + H+ [inside] + Co2+ [inside] (rxn05166; gapfilling)
H2O [inside] + ATP [inside] + L-Threonine [outside] <=> ADP [inside] + Phosphate [inside] + H+ [inside] + L-Threonine [inside] (rxn05169; gapfilling)
H2O [inside] + ATP [inside] + D-Aspartate [outside] <=> ADP [inside] + Phosphate [inside] + H+ [inside] + D-Aspartate [inside] (rxn05178; gapfilling)
H2O [inside] + ATP [inside] + Tungsten [outside] <=> ADP [inside] + Phosphate [inside] + H+ [inside] + Tungsten [inside] (rxn05182; gapfilling)
H2O [inside] + ATP [inside] + D-Allose [outside] <=> ADP [inside] + Phosphate [inside] + H+ [inside] + D-Allose [inside] (rxn05185; gapfilling)
H2O [inside] + ATP [inside] + Fe-enterochlin [outside] <=> ADP [inside] + Phosphate [inside] + H+ [inside] + Fe-enterochlin [inside] (rxn05190; gapfilling)
H2O [inside] + ATP [inside] + Alkylphosphonate [outside] <=> ADP [inside] + Phosphate [inside] + H+ [inside] + Alkylphosphonate [inside] (rxn05191; gapfilling)
H2O [inside] + ATP [inside] + 2-(beta-D-Glucosyl)-sn-glycerol [outside] <=> ADP [inside] + Phosphate [inside] + H+ [inside] + 2-(beta-D-Glucosyl)-sn-glycerol [inside] (rxn05194; gapfilling)
H2O [inside] + ATP [inside] + Fe+3 [outside] => ADP [inside] + Phosphate [inside] + H+ [inside] + Fe+3 [inside] (rxn05195; universal)
H2O [inside] + ATP [inside] + Glutamine [outside] <=> ADP [inside] + Phosphate [inside] + H+ [inside] + Glutamine [inside] (rxn05196; gapfilling)
H+ [outside] + Guanine [outside] <=> H+ [inside] + Guanine [inside] (rxn05203; gapfilling)
Phosphate [outside] + Na+ [outside] <=> Phosphate [inside] + Na+ [inside] (rxn05210; gapfilling)
Cu2+ [outside] <=> Cu2+ [inside] (rxn05212; gapfilling)
L-Asparagine [outside] <=> L-Asparagine [inside] (rxn05220; gapfilling)
L-Tryptophan [outside] <=> L-Tryptophan [inside] (rxn05222; gapfilling)
H2O [inside] + ATP [inside] + L-Cysteine [outside] => ADP [inside] + Phosphate [inside] + H+ [inside] + L-Cysteine [inside] (rxn05237; conditional)
  requires: Cysteine ABC transporter, substrate-binding protein
Sulfate [outside] <=> Sulfate [inside] (rxn05238; gapfilling)
L-Leucine [outside] + Na+ [outside] <=> L-Leucine [inside] + Na+ [inside] (rxn05240; gapfilling)
L-Isoleucine [outside] + Na+ [outside] <=> L-Isoleucine [inside] + Na+ [inside] (rxn05241; gapfilling)
L-Valine [outside] + Na+ [outside] <=> L-Valine [inside] + Na+ [inside] (rxn05242; gapfilling)
L-Valine [outside] <=> L-Valine [inside] (rxn05245; gapfilling)
H+ [outside] + Folate [outside] <=> H+ [inside] + Folate [inside] (rxn05255; gapfilling)
H+ [outside] + L-Histidine [outside] <=> H+ [inside] + L-Histidine [inside] (rxn05299; conditional)
H+ [outside] + PAN [outside] <=> H+ [inside] + PAN [inside] (rxn05308; gapfilling)
Niacin [outside] <=> Niacin [inside] (rxn05310; gapfilling)
Pyruvate [outside] + H+ [outside] <=> Pyruvate [inside] + H+ [inside] (rxn05469; gapfilling)
H+ [outside] + GMP [outside] <=> H+ [inside] + GMP [inside] (rxn05471; gapfilling)
H+ [outside] + Saligenin [outside] <=> H+ [inside] + Saligenin [inside] (rxn05472; gapfilling)
H+ [outside] + 2-Phosphoglycolate [outside] <=> H+ [inside] + 2-Phosphoglycolate [inside] (rxn05473; gapfilling)
H+ [outside] + 2-Phospho-D-glycerate [outside] <=> H+ [inside] + 2-Phospho-D-glycerate [inside] (rxn05474; gapfilling)
H+ [outside] + 3-aminobutanoic acid [outside] <=> H+ [inside] + 3-aminobutanoic acid [inside] (rxn05475; gapfilling)
H+ [outside] + 3'-AMP [outside] <=> H+ [inside] + 3'-AMP [inside] (rxn05476; gapfilling)
H+ [outside] + 3'-CMP [outside] <=> H+ [inside] + 3'-CMP [inside] (rxn05477; gapfilling)
H+ [outside] + Gp [outside] <=> H+ [inside] + Gp [inside] (rxn05478; gapfilling)
H+ [outside] + 3-Phosphoglycerate [outside] <=> H+ [inside] + 3-Phosphoglycerate [inside] (rxn05479; gapfilling)
H+ [outside] + 3'-UMP [outside] <=> H+ [inside] + 3'-UMP [inside] (rxn05480; gapfilling)
H+ [outside] + 5-Methylthio-D-ribose [outside] <=> H+ [inside] + 5-Methylthio-D-ribose [inside] (rxn05481; gapfilling)
H+ [outside] + 6-Phospho-D-gluconate [outside] <=> H+ [inside] + 6-Phospho-D-gluconate [inside] (rxn05482; gapfilling)
L-Lyxitol [outside] <=> L-Lyxitol [inside] (rxn05483; gapfilling)
H+ [outside] + N-Acetyl-D-mannosamine [outside] <=> H+ [inside] + N-Acetyl-D-mannosamine [inside] (rxn05486; gapfilling)
H+ [outside] + Neu5Ac [outside] <=> H+ [inside] + Neu5Ac [inside] (rxn05487; gapfilling)
Acetate [outside] + H+ [outside] <=> Acetate [inside] + H+ [inside] (rxn05488; gapfilling)
H2O [inside] + ATP [inside] + ACTN [outside] <=> ADP [inside] + Phosphate [inside] + H+ [inside] + ACTN [inside] (rxn05489; gapfilling)
H2O [inside] + ATP [inside] + ACTN [inside] <=> ADP [inside] + Phosphate [inside] + H+ [inside] + ACTN [outside] (rxn05490; gapfilling)
H+ [outside] + Adenine [outside] <=> H+ [inside] + Adenine [inside] (rxn05491; gapfilling)
H+ [outside] + beta-Alanine [outside] <=> H+ [inside] + beta-Alanine [inside] (rxn05495; gapfilling)
L-Alanine [outside] + H+ [outside] <=> L-Alanine [inside] + H+ [inside] (rxn05496; conditional)
  requires: Putative alanine/glycine transport protein OR Sodium:alanine symporter family protein
Antimonite [inside] <=> Antimonite [outside] (rxn05498; gapfilling)
D-Arabinose [outside] <=> D-Arabinose [inside] (rxn05499; gapfilling)
H+ [outside] + Phosphoarginine [outside] <=> H+ [inside] + Phosphoarginine [inside] (rxn05502; gapfilling)
Na+ [outside] + Bile acid [outside] <=> Na+ [inside] + Bile acid [inside] (rxn05510; gapfilling)
H+ [outside] + BDOH [outside] <=> H+ [inside] + BDOH [inside] (rxn05511; gapfilling)
H2O [inside] + ATP [inside] + Ca2+ [inside] <=> ADP [inside] + Phosphate [inside] + Ca2+ [outside] + H+ [inside] (rxn05513; gapfilling)
H+ [outside] + Chorismate [outside] <=> H+ [inside] + Chorismate [inside] (rxn05519; gapfilling)
Mn2+ [outside] + H+ [outside] + Citrate [outside] <=> Mn2+ [inside] + H+ [inside] + Citrate [inside] (rxn05520; gapfilling)
H+ [outside] + Citrate [outside] + Ni2+ [outside] <=> H+ [inside] + Citrate [inside] + Ni2+ [inside] (rxn05521; gapfilling)
H+ [outside] + Citrate [outside] + Co2+ [outside] <=> H+ [inside] + Citrate [inside] + Co2+ [inside] (rxn05522; gapfilling)
Zn2+ [outside] + H+ [outside] + Citrate [outside] <=> Zn2+ [inside] + H+ [inside] + Citrate [inside] (rxn05523; gapfilling)
H+ [outside] + Cys-Gly [outside] <=> H+ [inside] + Cys-Gly [inside] (rxn05529; gapfilling)
H+ [outside] + Dextrin [outside] <=> H+ [inside] + Dextrin [inside] (rxn05531; gapfilling)
Glycerone [outside] <=> Glycerone [inside] (rxn05532; gapfilling)
H2O [inside] + ATP [inside] + Djenkolate [outside] <=> ADP [inside] + Phosphate [inside] + H+ [inside] + Djenkolate [inside] (rxn05548; gapfilling)
H2O [inside] + ATP [inside] + Ectoine [outside] <=> ADP [inside] + Phosphate [inside] + H+ [inside] + Ectoine [inside] (rxn05550; gapfilling)
H+ [outside] + Ethanol [inside] <=> H+ [inside] + Ethanol [outside] (rxn05553; gapfilling)
2 Phosphate [inside] + D-fructose-6-phosphate [outside] <=> 2 Phosphate [outside] + D-fructose-6-phosphate [inside] (rxn05554; gapfilling)
H2O [inside] + ATP [inside] + Ferroxamine [outside] <=> ADP [inside] + Phosphate [inside] + H+ [inside] + Ferroxamine [inside] (rxn05558; gapfilling)
2 Phosphate [inside] + Glucose-1-phosphate [outside] <=> 2 Phosphate [outside] + Glucose-1-phosphate [inside] (rxn05562; gapfilling)
D-Glucosamine phosphate [outside] <=> D-Glucosamine phosphate [inside] (rxn05568; gapfilling)
H2O [inside] + ATP [inside] + gamma-butyrobetaine [outside] <=> ADP [inside] + Phosphate [inside] + H+ [inside] + gamma-butyrobetaine [inside] (rxn05570; gapfilling)
Glyoxalate [outside] + H+ [outside] <=> Glyoxalate [inside] + H+ [inside] (rxn05577; gapfilling)
Glycogen [outside] <=> Glycogen [inside] (rxn05580; gapfilling)
Hg2+ [outside] <=> Hg2+ [inside] (rxn05586; gapfilling)
H+ [outside] + Isocitrate [outside] <=> H+ [inside] + Isocitrate [inside] (rxn05590; gapfilling)
H+ [outside] + K+ [outside] <=> H+ [inside] + K+ [inside] (rxn05595; gapfilling)
H2O [inside] + ATP [inside] + Lanthionine [outside] <=> ADP [inside] + Phosphate [inside] + H+ [inside] + Lanthionine [inside] (rxn05597; gapfilling)
H2O [inside] + ATP [inside] + Lipoate [outside] <=> ADP [inside] + Phosphate [inside] + H+ [inside] + Lipoate [inside] (rxn05601; gapfilling)
H+ [outside] + D-Malate [outside] <=> H+ [inside] + D-Malate [inside] (rxn05603; gapfilling)
H+ [outside] + D-Mannose1-phosphate [outside] <=> H+ [inside] + D-Mannose1-phosphate [inside] (rxn05609; gapfilling)
L-Methionine [inside] + H+ [outside] <=> L-Methionine [outside] + H+ [inside] (rxn05615; gapfilling)
NAC [outside] <=> NAC [inside] (rxn05623; gapfilling)
H+ [outside] + Nitrite [inside] <=> H+ [inside] + Nitrite [outside] (rxn05626; gapfilling)
Ornithine [outside] + H+ [outside] <=> Ornithine [inside] + H+ [inside] (rxn05628; gapfilling)
H+ [outside] + Palatinose [outside] <=> H+ [inside] + Palatinose [inside] (rxn05629; gapfilling)
Phosphoenolpyruvate [outside] + H+ [outside] <=> Phosphoenolpyruvate [inside] + H+ [inside] (rxn05630; gapfilling)
H+ [outside] + Propionate [outside] <=> H+ [inside] + Propionate [inside] (rxn05634; gapfilling)
H+ [outside] + Urate [outside] <=> H+ [inside] + Urate [inside] (rxn05636; gapfilling)
H2O [inside] + ATP [inside] + Octodecanoyl-ACP [outside] <=> ADP [inside] + Phosphate [inside] + H+ [inside] + Octodecanoyl-ACP [inside] (rxn05637; gapfilling)
H+ [outside] + D-O-Phosphoserine [outside] <=> H+ [inside] + D-O-Phosphoserine [inside] (rxn05639; gapfilling)
H+ [outside] + phosphoserine [outside] <=> H+ [inside] + phosphoserine [inside] (rxn05640; gapfilling)
H2O [inside] + ATP [inside] + Puromycin [inside] <=> ADP [inside] + Phosphate [inside] + H+ [inside] + Puromycin [outside] (rxn05641; gapfilling)
H+ [outside] + Melitose [outside] <=> H+ [inside] + Melitose [inside] (rxn05643; gapfilling)
H+ [outside] + Spermidine [inside] <=> H+ [inside] + Spermidine [outside] (rxn05652; gapfilling)
L-Sorbose [outside] <=> L-Sorbose [inside] (rxn05653; gapfilling)
H2O [inside] + ATP [inside] + Thioglycolate [outside] <=> ADP [inside] + Phosphate [inside] + H+ [inside] + Thioglycolate [inside] (rxn05657; gapfilling)
H+ [outside] + Thymine [outside] <=> H+ [inside] + Thymine [inside] (rxn05659; gapfilling)
H+ [outside] + Trimetaphosphate [outside] <=> H+ [inside] + Trimetaphosphate [inside] (rxn05661; gapfilling)
H+ [outside] + UMP [outside] <=> H+ [inside] + UMP [inside] (rxn05665; gapfilling)
H+ [outside] + D-Glutamate [outside] <=> H+ [inside] + D-Glutamate [inside] (rxn05672; gapfilling)
H+ [outside] + Citrulline [outside] <=> H+ [inside] + Citrulline [inside] (rxn05674; gapfilling)
H+ [outside] + D-mannose-6-phosphate [outside] <=> H+ [inside] + D-mannose-6-phosphate [inside] (rxn05676; gapfilling)
H+ [outside] + Quinol [outside] <=> H+ [inside] + Quinol [inside] (rxn05678; gapfilling)
H+ [outside] + dTMP [outside] <=> H+ [inside] + dTMP [inside] (rxn05679; gapfilling)
H+ [outside] + L-Homoserine [outside] <=> H+ [inside] + L-Homoserine [inside] (rxn05684; gapfilling)
H+ [outside] + Ribitol [outside] <=> H+ [inside] + Ribitol [inside] (rxn05685; gapfilling)
H+ [outside] + Tyramine [outside] <=> H+ [inside] + Tyramine [inside] (rxn05686; gapfilling)
H+ [outside] + D-Tagatose [outside] <=> H+ [inside] + D-Tagatose [inside] (rxn05689; gapfilling)
H+ [outside] + D-Fucose [outside] <=> H+ [inside] + D-Fucose [inside] (rxn05690; gapfilling)
H+ [outside] + L-Fucose [outside] <=> H+ [inside] + L-Fucose [inside] (rxn05691; gapfilling)
H+ [outside] + L-Lyxose [outside] <=> H+ [inside] + L-Lyxose [inside] (rxn05692; gapfilling)
H+ [outside] + Stachyose [outside] <=> H+ [inside] + Stachyose [inside] (rxn05693; gapfilling)
H+ [outside] + 5-Oxoproline [outside] <=> H+ [inside] + 5-Oxoproline [inside] (rxn05694; gapfilling)
H+ [outside] + Inulin [outside] <=> H+ [inside] + Inulin [inside] (rxn05695; gapfilling)
H+ [outside] + Glucosaminate [outside] <=> H+ [inside] + Glucosaminate [inside] (rxn05696; gapfilling)
H+ [outside] + D-Psicose [outside] <=> H+ [inside] + D-Psicose [inside] (rxn05697; gapfilling)
H+ [outside] + Lactulose [outside] <=> H+ [inside] + Lactulose [inside] (rxn05698; gapfilling)
H+ [outside] + Gentiobiose [outside] <=> H+ [inside] + Gentiobiose [inside] (rxn05699; gapfilling)
H+ [outside] + Amygdalin [outside] <=> H+ [inside] + Amygdalin [inside] (rxn05700; gapfilling)
H+ [outside] + Hydroxylamine [outside] <=> H+ [inside] + Hydroxylamine [inside] (rxn05703; gapfilling)
H+ [outside] + Methanamine [outside] <=> H+ [inside] + Methanamine [inside] (rxn05704; gapfilling)
H+ [outside] + Histamine [outside] <=> H+ [inside] + Histamine [inside] (rxn05706; gapfilling)
H+ [outside] + Formamide [outside] <=> H+ [inside] + Formamide [inside] (rxn05708; gapfilling)
H+ [outside] + D-Lysine [outside] <=> H+ [inside] + D-Lysine [inside] (rxn05709; gapfilling)
H+ [outside] + Ethylamine [outside] <=> H+ [inside] + Ethylamine [inside] (rxn05710; gapfilling)
H+ [outside] + D-Asparagine [outside] <=> H+ [inside] + D-Asparagine [inside] (rxn05711; gapfilling)
H+ [outside] + D-Chondrosamine [outside] <=> H+ [inside] + D-Chondrosamine [inside] (rxn05713; gapfilling)
H+ [outside] + D-Mannosamine [outside] <=> H+ [inside] + D-Mannosamine [inside] (rxn05714; gapfilling)
H+ [outside] + D-Valine [outside] <=> H+ [inside] + D-Valine [inside] (rxn05715; gapfilling)
H+ [outside] + Phosphoethanolamine [outside] <=> H+ [inside] + Phosphoethanolamine [inside] (rxn05716; gapfilling)
H+ [outside] + Triphosphate [outside] <=> H+ [inside] + Triphosphate [inside] (rxn05717; gapfilling)
H+ [outside] + Phosphocholine [outside] <=> H+ [inside] + Phosphocholine [inside] (rxn05718; gapfilling)
H+ [outside] + 3',5'-Cyclic CMP [outside] <=> H+ [inside] + 3',5'-Cyclic CMP [inside] (rxn05719; gapfilling)
H+ [outside] + cGMP [outside] <=> H+ [inside] + cGMP [inside] (rxn05720; gapfilling)
H+ [outside] + AMP 2'-phosphate [outside] <=> H+ [inside] + AMP 2'-phosphate [inside] (rxn05721; gapfilling)
H+ [outside] + Thiamine phosphate [outside] <=> H+ [inside] + Thiamine phosphate [inside] (rxn05722; gapfilling)
H+ [outside] + Phosphocreatine [outside] <=> H+ [inside] + Phosphocreatine [inside] (rxn05723; gapfilling)
H+ [outside] + 2'-Cytidylic acid [outside] <=> H+ [inside] + 2'-Cytidylic acid [inside] (rxn05724; gapfilling)
H+ [outside] + Ciliatine [outside] <=> H+ [inside] + Ciliatine [inside] (rxn05725; gapfilling)
H+ [outside] + Fosfonet [outside] <=> H+ [inside] + Fosfonet [inside] (rxn05726; gapfilling)
H+ [outside] + 2-Deoxy-D-glucose 6-phosphate [outside] <=> H+ [inside] + 2-Deoxy-D-glucose 6-phosphate [inside] (rxn05727; gapfilling)
H+ [outside] + H2S2O3 [outside] <=> H+ [inside] + H2S2O3 [inside] (rxn05728; gapfilling)
H+ [outside] + Tetrathionate [outside] <=> H+ [inside] + Tetrathionate [inside] (rxn05730; gapfilling)
H+ [outside] + Taurocholate [outside] <=> H+ [inside] + Taurocholate [inside] (rxn05731; gapfilling)
H+ [outside] + Nitrate [inside] + mql7 [inside] <=> H2O [inside] + Nitrite [inside] + Menaquinone 7 [inside] (rxn05748; gapfilling)
1,2-Propanediol [inside] <=> 1,2-Propanediol [outside] (rxn07921; gapfilling)
GABA [inside] <=> GABA [outside] (rxn08028; gapfilling)
Acetoacetate [inside] <=> Acetoacetate [outside] (rxn08030; gapfilling)
Acetaldehyde [inside] <=> Acetaldehyde [outside] (rxn08032; gapfilling)
Phosphoenolpyruvate [inside] + N-Acetyl-D-mannosamine [outside] <=> Pyruvate [inside] + N-Acetylmannosamine 6-phosphate [inside] (rxn08046; gapfilling)
Acetate [inside] <=> Acetate [outside] (rxn08063; gapfilling)
Adenine [inside] <=> Adenine [outside] (rxn08065; gapfilling)
Adenosine [inside] <=> Adenosine [outside] (rxn08069; gapfilling)
H+ [outside] + Ag [inside] <=> H+ [inside] + Ag [outside] (rxn08091; gapfilling)
2-Oxoglutarate [inside] <=> 2-Oxoglutarate [outside] (rxn08096; gapfilling)
H2O [inside] + ATP [inside] + L-Alanine [outside] <=> ADP [inside] + Phosphate [inside] + L-Alanine [inside] + H+ [inside] (rxn08097; gapfilling)
L-Alanine [inside] <=> L-Alanine [outside] (rxn08104; gapfilling)
Allantoin [inside] <=> Allantoin [outside] (rxn08117; gapfilling)
L-Arabinose [inside] <=> L-Arabinose [outside] (rxn08142; gapfilling)
H2O [inside] + ATP [inside] + Aerobactin [outside] <=> ADP [inside] + Phosphate [inside] + H+ [inside] + Aerobactin [inside] (rxn08143; gapfilling)
L-Arginine [outside] + Agmatine [inside] <=> L-Arginine [inside] + Agmatine [outside] (rxn08152; gapfilling)
L-Arginine [outside] + Ornithine [inside] <=> L-Arginine [inside] + Ornithine [outside] (rxn08153; conditional)
  requires: Arginine/ornithine antiporter ArcD
L-Arginine [inside] <=> L-Arginine [outside] (rxn08155; gapfilling)
L-Ascorbate [outside] + Phosphoenolpyruvate [inside] <=> Pyruvate [inside] + L-Ascorbate 6-phosphate [inside] (rxn08158; gapfilling)
H2O [inside] + ATP [inside] + L-Asparagine [outside] <=> ADP [inside] + Phosphate [inside] + H+ [inside] + L-Asparagine [inside] (rxn08160; gapfilling)
L-Aspartate [outside] + 2 H+ [outside] <=> L-Aspartate [inside] + 2 H+ [inside] (rxn08169; conditional)
  requires: Aerobic C4-dicarboxylate transporter for fumarate, L-malate, D-malate, succunate, aspartate
L-Aspartate [inside] <=> L-Aspartate [outside] (rxn08170; gapfilling)
Butyrate [inside] <=> Butyrate [outside] (rxn08184; gapfilling)
L-Lysine [outside] + H+ [outside] + Cadaverine [inside] <=> L-Lysine [inside] + H+ [inside] + Cadaverine [outside] (rxn08187; conditional)
  requires: Lysine/cadaverine antiporter membrane protein CadB
Ca2+ [inside] + Na+ [outside] <=> Ca2+ [outside] + Na+ [inside] (rxn08188; gapfilling)
H2O [inside] + ATP [inside] + Cobinamide [outside] <=> ADP [inside] + Phosphate [inside] + H+ [inside] + Cobinamide [inside] (rxn08191; gapfilling)
H2O [inside] + ATP [inside] + Cbl [outside] => ADP [inside] + Phosphate [inside] + H+ [inside] + Cbl [inside] (rxn08192; conditional)
  requires: Outer membrane vitamin B12 receptor BtuB AND Vitamin B12 ABC transporter, ATPase component BtuD AND Vitamin B12 ABC transporter, permease component BtuC AND Vitamin B12 ABC transporter, B12-binding component BtuF
H+ [outside] + Cd2+ [inside] <=> H+ [inside] + Cd2+ [outside] (rxn08196; gapfilling)
H+ [outside] + Choline [outside] <=> H+ [inside] + Choline [inside] (rxn08213; conditional)
  requires: High-affinity choline uptake protein BetT OR Choline-glycine betaine transporter
Succinate [inside] + Citrate [outside] <=> Succinate [outside] + Citrate [inside] (rxn08216; conditional)
  requires: Citrate Succinate antiporter (TC 2.A.47.3.2)
Citrate [inside] <=> Citrate [outside] (rxn08217; gapfilling)
Cl- [inside] <=> Cl- [outside] (rxn08234; conditional)
  requires: Chloride channel protein
H+ [outside] + Co2+ [inside] <=> H+ [inside] + Co2+ [outside] (rxn08240; gapfilling)
Co2+ [inside] <=> Co2+ [outside] (rxn08241; conditional)
  requires: Magnesium and cobalt transport protein CorA
H+ [outside] + Carnitine [outside] <=> H+ [inside] + Carnitine [inside] (rxn08262; gapfilling)
Carnitine [outside] + gamma-butyrobetaine [inside] <=> Carnitine [inside] + gamma-butyrobetaine [outside] (rxn08263; conditional)
  requires: L-carnitine/gamma-butyrobetaine antiporter
Carnitine [inside] <=> Carnitine [outside] (rxn08265; gapfilling)
Cu2+ [inside] + H+ [outside] <=> Cu2+ [outside] + H+ [inside] (rxn08275; gapfilling)
H+ [outside] + Cyanate [outside] <=> H+ [inside] + Cyanate [inside] (rxn08278; conditional)
  requires: Cyanate transport protein CynX
L-Cysteine [inside] <=> L-Cysteine [outside] (rxn08284; gapfilling)
0.5 O2 [inside] + 2 H+ [inside] + Menaquinol 8 [inside] => H2O [inside] + 2 H+ [outside] + Menaquinone 8 [inside] (rxn08287; conditional)
  requires: Ubiquinol--cytochrome c reductase, cytochrome B subunit (EC 1.10.2.2) OR Cytochrome O ubiquinol oxidase subunit II (EC 1.10.3.-) OR Ubiquinol-cytochrome-c reductase complex core protein 2, mitochondrial precursor (EC 1.10.2.2) OR Ubiquinol-cytochrome C reductase complex 6.3 kDa protein (EC 1.10.2.2) OR Ubiquinol-cytochrome C reductase complex core protein I, mitochondrial precursor (EC 1.10.2.2) OR Ubiquinol-cytochrome C reductase complex 11 kDa protein, mitochondrial precursor (EC 1.10.2.2) OR Cytochrome d ubiquinol oxidase subunit I (EC 1.10.3.-) OR Ubiquinol-cytochrome C reductase iron-sulfur subunit (EC 1.10.2.2) OR Cytochrome O ubiquinol oxidase subunit III (EC 1.10.3.-) OR Cytochrome d ubiquinol oxidase subunit II (EC 1.10.3.-) OR Succinate dehydrogenase cytochrome b-556 subunit OR Succinate dehydrogenase cytochrome b subunit OR Succinate dehydrogenase cytochrome b558 subunit OR Ubiquinol-cytochrome C reductase complex 14 kDa protein (EC 1.10.2.2) OR Ubiquinol-cytochrome C reductase complex 7.2 kDa protein (EC 1.10.2.2) OR Cytochrome O ubiquinol oxidase subunit IV (EC 1.10.3.-) OR Ubiquinol-cytochrome C reductase complex 6.4 kDa protein (EC 1.10.2.2) OR Cytochrome O ubiquinol oxidase subunit I (EC 1.10.3.-) OR Putative succinate dehydrogenase cytochrome b subunit OR Ubiquinol-cytochrome C reductase complex 8.5 kDa protein (EC 1.10.2.2) OR Succinate dehydrogenase cytochrome b560 subunit
0.5 O2 [inside] + 2 H+ [inside] + Ubiquinol-8 [inside] <=> H2O [inside] + 2 H+ [outside] + Ubiquinone-8 [inside] (rxn08288; gapfilling)
Cytidine [inside] <=> Cytidine [outside] (rxn08290; gapfilling)
Deoxyadenosine [inside] <=> Deoxyadenosine [outside] (rxn08293; gapfilling)
D-Alanine [inside] <=> D-Alanine [outside] (rxn08302; gapfilling)
H2O [inside] + ATP [inside] + meso-2,6-Diaminopimelate [outside] <=> ADP [inside] + Phosphate [inside] + H+ [inside] + meso-2,6-Diaminopimelate [inside] (rxn08304; gapfilling)
Decanoate [inside] <=> Decanoate [outside] (rxn08314; gapfilling)
Deoxycytidine [inside] <=> Deoxycytidine [outside] (rxn08317; gapfilling)
ddca [inside] <=> ddca [outside] (rxn08318; gapfilling)
H+ [outside] + Deoxyguanosine [outside] <=> H+ [inside] + Deoxyguanosine [inside] (rxn08323; conditional)
  requires: Nucleoside permease NupC OR Nucleoside permease nupG
H+ [outside] + Deoxyinosine [outside] <=> H+ [inside] + Deoxyinosine [inside] (rxn08343; conditional)
  requires: Nucleoside permease NupC OR Nucleoside permease nupG
H+ [outside] + D-Lactate [outside] <=> H+ [inside] + D-Lactate [inside] (rxn08350; gapfilling)
DMSO [inside] + Menaquinol 8 [outside] <=> H2O [inside] + Methyl sulfide [inside] + Menaquinone 8 [outside] (rxn08355; gapfilling)
DMSO [inside] + 2-Demethylmenaquinol 8 [outside] <=> H2O [inside] + Methyl sulfide [inside] + 2-Demethylmenaquinone 8 [outside] (rxn08357; gapfilling)
Methyl sulfide [inside] <=> Methyl sulfide [outside] (rxn08359; gapfilling)
D-Serine [inside] <=> D-Serine [outside] (rxn08373; gapfilling)
H+ [outside] + Deoxyuridine [outside] <=> H+ [inside] + Deoxyuridine [inside] (rxn08376; conditional)
  requires: Nucleoside permease NupC OR Nucleoside permease nupG
Deoxyuridine [inside] <=> Deoxyuridine [outside] (rxn08377; gapfilling)
Aminoethanol [inside] <=> Aminoethanol [outside] (rxn08424; gapfilling)
H+ [outside] + Ethanol [outside] <=> H+ [inside] + Ethanol [inside] (rxn08427; gapfilling)
Ethanol [inside] <=> Ethanol [outside] (rxn08428; gapfilling)
Fe+2 [inside] <=> Fe+2 [outside] (rxn08475; gapfilling)
Phosphoenolpyruvate [inside] + D-Fructose [outside] <=> Pyruvate [inside] + D-fructose-6-phosphate [inside] (rxn08535; gapfilling)
D-Fructose [inside] <=> D-Fructose [outside] (rxn08537; gapfilling)
2 H+ [outside] + Fumarate [outside] <=> 2 H+ [inside] + Fumarate [inside] (rxn08542; conditional)
  requires: Aerobic C4-dicarboxylate transporter for fumarate, L-malate, D-malate, succunate, aspartate
3 H+ [outside] + Fumarate [outside] <=> 3 H+ [inside] + Fumarate [inside] (rxn08543; gapfilling)
Fumarate [inside] <=> Fumarate [outside] (rxn08544; gapfilling)
Glycerophosphocholine [inside] <=> Glycerophosphocholine [outside] (rxn08554; gapfilling)
sn-glycero-3-Phospho-1-inositol [inside] <=> sn-glycero-3-Phospho-1-inositol [outside] (rxn08564; gapfilling)
H+ [outside] + D-Galactonate [outside] <=> H+ [inside] + D-Galactonate [inside] (rxn08578; conditional)
  requires: D-galactonate transporter
D-Mucic acid [inside] <=> D-Mucic acid [outside] (rxn08581; gapfilling)
Galactose [inside] <=> Galactose [outside] (rxn08585; gapfilling)